prrx1b (ZFIN:ZDB-GENE-030131-9033)
Organism: Danio rerio
Type: Gene Ontology causal activity model

Annotated activities:
- prrx1b acts causally upstream of or within positive regulation of gene expression [PMID 19517572]
- prrx1b acts causally upstream of or within cranial skeletal system development [PMID 27058748]